Organism: Homo sapiens
Source: DisGeNet, disease

Members (24):
- APOBEC3B, AREG, BAP1, BCL2, BCL2L1, CEBPA, CSF3, DPYD, EGFR, FAT1, GPX1, GRP, MAL, MAPK1, MAPK3, PRAME, RAD51, RARB, STAT6, TGFA, TYMS, UROD, VEGFA, XRCC3

Category: Upper Aerodigestive Tract Neoplasms